Type: protein
Organism: Homo sapiens

Curated causal relations that act on it:
FYN (Tyrosine-protein kinase Fyn) up-regulates the activity of [this protein] by phosphorylation at Tyr236 (VDQVEVEyVTMASLP), Tyr263 (AEDQEPTyCNMGHLS).
  Evidence (PMID 17202342): Y236 (YVTM) and Y263 (YCNM) fit with the consensus motif reported to bind the p85α regulatory subunit of PI3K (16).  The association between IREM-1 and p85α was only perceived in the presence of c-Fyn, suggesting that tyrosine phosphorylation of IREM-1 cytoplasmic tail of IREM-1 was required for the interaction.

Regulated entity: CD300LF
Identifier: Q8TDQ1
Protein name: CMRF35-like molecule 1